MNXR200524: reaction in the MetaNetX namespace

Reaction: S-adenosyl-L-homocysteine (MNXM1102167) + a [protein]-N-methyl-L-asparagine (MNXM1563072) + H(+) (MNXM1) = S-adenosyl-L-methionine (MNXM1363767) + L-asparagine residue (MNXM7711)
Mass and charge balanced.
EC numbers: 2.1.1

The same reaction in each source database:
- MetaCyc RXN-24073: S-adenosyl-L-methionine + a [protein]-L-asparagine => a [protein]-N-methyl-L-asparagine + S-adenosyl-L-homocysteine + H+
